Receptor: Bmpr1b+Bmpr2
Organism: Mus musculus

Ligands in cell-cell communication lists:
- Bmp15 (Bone morphogenetic protein 15): listed by CellChatDB v2, LIANA mouse consensus; BMP signalling; secreted signaling; KEGG: mmu04350; PMID 26893264
- Bmp2 (Bone morphogenetic protein 2): listed by CellChatDB v2, LIANA mouse consensus; BMP signalling; secreted signaling; KEGG: mmu04350; PMID 26893264
- Bmp4 (Bone morphogenetic protein 4): listed by CellChatDB v2, LIANA mouse consensus; BMP signalling; secreted signaling; KEGG: mmu04350; PMID 26893264
- Bmp5 (Bone morphogenetic protein 5): listed by CellChatDB v2, LIANA mouse consensus; BMP signalling; secreted signaling; KEGG: mmu04350; PMID 26893264
- Bmp6 (Bone morphogenetic protein 6): listed by CellChatDB v2, LIANA mouse consensus; BMP signalling; secreted signaling; KEGG: mmu04350; PMID 26893264
- Bmp7 (Bone morphogenetic protein 7): listed by CellChatDB v2, LIANA mouse consensus; BMP signalling; secreted signaling; KEGG: mmu04350; PMID 26893264
- Bmp8a (Bone morphogenetic protein 8A): listed by CellChatDB v2, LIANA mouse consensus; BMP signalling; secreted signaling; KEGG: mmu04350; PMID 26893264
- Gdf5 (Growth/differentiation factor 5): listed by CellChatDB v2, LIANA mouse consensus; BMP signalling; secreted signaling; KEGG: mmu04350; PMID 26893264
- Gdf6 (Growth/differentiation factor 6): listed by CellChatDB v2, LIANA mouse consensus; BMP signalling; secreted signaling; KEGG: mmu04350; PMID 26893264
- Gdf7 (Growth/differentiation factor 7): listed by CellChatDB v2, LIANA mouse consensus; BMP signalling; secreted signaling; KEGG: mmu04350; PMID 26893264
- Bmp8b (Bone morphogenetic protein 8B): listed by CellChatDB v2; BMP signalling; secreted signaling; KEGG: mmu04350; PMID 26893264